MNXR123074: 4-chlorosalicylate monooxygenase

Reaction: NADH (MNXM10) + 4-chlorosalicylate (MNXM14730) + 2 H(+) (MNXM1) + O2 (MNXM735438) = CO2 (MNXM13) + 4-chlorocatechol (MNXM2332) + NAD(+) (MNXM8) + H2O (WATER)
Mass and charge balanced.
Compounds:
- NADH (MNXM10; chebi:57945), C21H27N7O14P2, charge -2, SMILES NC(=O)C1=CN([C@@H]2O[C@H](COP(=O)([O-])OP(=O)([O-])OC[C@H]3O[C@@H](N4C=NC5=C4N=CN=C5N)[C@H](O)[C@@H]3O)[C@@H](O)[C@H]2O)C=CC1
- 4-chlorosalicylate (MNXM14730; chebi:231639), C7H4ClO3, charge -1, SMILES O=C([O-])C1=CC=C(Cl)C=C1O
- H(+) (MNXM1; mnx:PROTON), H, charge 1, SMILES [H+]
- O2 (MNXM735438; chebi:15379), O2, charge 0, SMILES O=O
- CO2 (MNXM13; chebi:16526), CO2, charge 0, SMILES O=C=O
- 4-chlorocatechol (MNXM2332; chebi:27772), C6H5ClO2, charge 0, SMILES OC1=C(O)C=C(Cl)C=C1
- NAD(+) (MNXM8; chebi:57540), C21H26N7O14P2, charge -1, SMILES NC(=O)C1=CC=C[N+]([C@@H]2O[C@H](COP(=O)([O-])OP(=O)([O-])OC[C@H]3O[C@@H](N4C=NC5=C4N=CN=C5N)[C@H](O)[C@@H]3O)[C@@H](O)[C@H]2O)=C1
- H2O (WATER; mnx:WATER), H2O, charge 0, SMILES [H]O[H]
EC numbers: 1.14.13.1 (salicylate 1-monooxygenase)

The same reaction in each source database:
- MetaCyc RXN-9912 (4-chlorosalicylate monooxygenase; 4-chlorosalicylate hydroxylase): 2 H+ + 4-chlorosalicylate + dioxygen + NADH => 4-chlorocatechol + CO2 + H2O + NAD+
- ModelSEED rxn25932 (4-chlorosalicylate monooxygenase; 4-chlorosalicylate hydroxylase; RXN-9912.c): NADH + O2 + 2 H+ + 4-chlorosalicylate = H2O + NAD + CO2 + 4-Chlorocatechol
